Pathway figure: Schematic representation of the SHOC2–ERK–PFK axis of the oyster exposed to high temperature
Paper: A naturally synonymous mutation modulates an ERK-centered regulatory network to mediate thermotolerance divergence in Crassostrea oysters. Min Wang, et al. Commun Biol. 2026;9(NA). PMC13280272, F8
Possible Homo sapiens genes, matched automatically to the figure's text: SHOC2, MRAS, BRAF, GPI

Caption: The canonical MAPK/ERK pathway is initiated by heat stress, leading to genotype-dependent recruitment of SHOC2 scaffold proteins, resulting in differential BRAF activation between heat-sensitive C. gigas and heat-tolerant C. angulata. The divergent signaling subsequently causes species-specific phosphorylation of ERK1/2 at T187 and Y189 sites, which directly phosphorylates PFK at conserved Thr775, ultimately providing an energy supply critical for survival under thermal stress. The figure was created in BioRender. Wang, M. (2026) https://BioRender.com/ipzyalk, under agreement number MT29GQHO1J
